# L-glutamate:2-aminobutanoate gamma-ligase (ADP-forming)
KEGG reaction R10993

## Equation
ATP + L-Glutamate + (S)-2-Aminobutanoate <=> ADP + Orthophosphate + gamma-L-Glutamyl-L-2-aminobutyrate

## Compounds
  ATP (C00002, C10H16N5O13P3)
  ADP (C00008, C10H15N5O10P2)
  Orthophosphate (C00009, H3PO4)
  L-Glutamate (C00025, C5H9NO4)
  (S)-2-Aminobutanoate (C02356, C4H9NO2)
  gamma-L-Glutamyl-L-2-aminobutyrate (C21015, C9H16N2O5)

## Substrate-product pairs
  ATP / ADP (RC00002)
  (S)-2-Aminobutanoate / gamma-L-Glutamyl-L-2-aminobutyrate (RC00064)
  L-Glutamate / gamma-L-Glutamyl-L-2-aminobutyrate (RC00090)

## Pathways
  Cysteine and methionine metabolism (map00270)
  Metabolic pathways (map01100)

## Enzymes
  glutamate---cysteine ligase (EC 6.3.2.2)

## Orthologs
  glutamate---cysteine ligase (gshA, egtA, K01919): Arabidopsis GSH1; E. coli gshA
  glutamate---cysteine ligase catalytic subunit (GCLC, K11204): human GCLC; budding yeast GSH1
  glutamate---cysteine ligase regulatory subunit (GCLM, K11205): human GCLM

## Cross-references
  RHEA: 72070
